Reaction: Lecithin + H2O = 2-Lysolecithin + Fatty acid
Not balanced or not checked.
Compounds:
- Lecithin (MNXM1107699; seedM:cpd11624), C10H18NO8P*2, charge 0, SMILES [*]C(=O)OCC(COP(=O)([O-])OCC[N+](C)(C)C)OC([*])=O
- H2O (WATER; mnx:WATER), H2O, charge 0, SMILES [H]O[H]
- 2-Lysolecithin (MNXM1108000; seedM:cpd02601), C9H19NO7P*, charge 0, SMILES [*]C(=O)OCC(O)COP(=O)([O-])OCC[N+](C)(C)C
- Fatty acid (MNXM739622; seedM:cpd19000), CHO2*, charge 0, SMILES [*]C(=O)O[H]

The same reaction in each source database:
- ModelSEED: H2O + Lecithin = H+ + 2-Lysolecithin + Fatty acid

Names: Phosphatidylcholine 2-acylhydrolase; R01315; phospholipase A2
EC numbers: 3.1.1.4 (phospholipase A2)
Source identifiers: ModelSEED rxn15169
MetaNetX MNXR173175
